MEK inhibitors suppress ERK‐mediated HER2 Thr701 phosphorylation to enhance clathrin‐dependent HER2/EGFR dimerization and subsequent Akt activation
MEK inhibitors induce Akt activation and drug resistance by suppressing negative feedback ERK‐mediated HER2 phosphorylation at Thr701. Chia‐Hung Chen, et al. Mol Oncol. 2017 Sep;11(9):1273-1287. PMC5579385, F8

MEK inhibitors suppress ERK‐mediated HER2 Thr701 phosphorylation to enhance clathrin‐dependent HER2/EGFR dimerization and subsequent Akt activation. ERK1/2 activated by RTK/MEK signaling axis feedback phosphorylates HER2 and EGFR at Thr701 and Thr669, respectively, in response to EGF stimulation. HER2 Thr701 phosphorylation negatively regulates the heterodimerization of EGFR and HER2 via reducing the clathrin‐binding activity of HER2, resulting in the clathrin‐mediated endocytosis of EGFR homodimer to attenuate EGF signaling. Suppression of ERK activity by MEK inhibitors relieves the negative regulation on the clathrin‐dependent heterodimerization of HER2 and EGFR by reducing HER2 Thr701 phosphorylation. The increased binding between EGFR and HER2 enhanced and prolonged the activation of these RTKs and the downstream PI3K/Akt pathway, and may thereby contribute to the drug resistance to MEK inhibitors.

Text mining of the figure suggests these Homo sapiens genes: CLTC, EGF, CLTB, PIK3R4, PIK3CA, EGFR, PIK3CB, PIK3CD, AKT2, CLTA, AKT3, PIK3CG, MAPK1, PIK3R3, MAPK3, AKT1, PIK3R5, ERBB2, MAP2K1, PIK3R6
